EC 2.5.1.75: tRNA dimethylallyltransferase (part 1 of 2)

Reaction catalysed:
- adenosine(37) in tRNA + dimethylallyl diphosphate = N(6)-dimethylallyladenosine(37) in tRNA + diphosphate
Other names: IPP transferase; tRNA prenyltransferase
Comments:
- Formerly EC 2.5.1.8.
Class: Transferases (EC 2.-.-.-) > Transferring alkyl or aryl groups, other than methyl groups (EC 2.5.-.-) > Transferring alkyl or aryl groups, other than methyl groups (EC 2.5.1.-)
Rhea reactions: adenosine(37) in tRNA + dimethylallyl diphosphate = N(6)-dimethylallyladenosine(37) in tRNA + diphosphate (RHEA:26482)
Cofactors recorded on its proteins: Mg(2+) (788)

Swiss-Prot proteins (792 in 771 organisms):
- Acaryochloris marina (strain MBIC 11017): miaA (B0CG28)
- Acetivibrio thermocellus (strain ATCC 27405 / DSM 1237 / JCM 9322 / NBRC 103400 / NCIMB 10682 / NRRL B-4536 / VPI 7372) (Clostridium thermocellum): miaA (A3DDI1)
- Acholeplasma laidlawii (strain PG-8A): miaA (A9NGL4)
- Acidiphilium cryptum (strain JF-5): miaA (A5G2E2)
- Acidithiobacillus ferrooxidans (strain ATCC 23270 / DSM 14882 / CIP 104768 / NCIMB 8455) (Ferrobacillus ferrooxidans (strain ATCC 23270)): miaA (B7JC25)
- Acidithiobacillus ferrooxidans (strain ATCC 53993 / BNL-5-31) (Leptospirillum ferrooxidans (ATCC 53993)): miaA (B5EJE8)
- Acidothermus cellulolyticus (strain ATCC 43068 / DSM 8971 / 11B): miaA (A0LUZ6)
- Acidovorax ebreus (strain TPSY) (Diaphorobacter sp. (strain TPSY)): miaA (B9MCW1)
- Acidovorax sp. (strain JS42): miaA (A1WAG1)
- Acinetobacter baumannii (strain AB0057): miaA (B7IAP6)
- Acinetobacter baumannii (strain AB307-0294): miaA (B7H141)
- Acinetobacter baumannii (strain ACICU): miaA (B2HTT5)
- Acinetobacter baumannii (strain ATCC 17978 / DSM 105126 / CIP 53.77 / LMG 1025 / NCDC KC755 / 5377): miaA (A3M6J6)
- Acinetobacter baumannii (strain AYE): miaA (B0V7B1)
- Acinetobacter baumannii (strain SDF): miaA (B0VM64)
- Acinetobacter baylyi (strain ATCC 33305 / BD413 / ADP1): miaA (Q6F9W1)
- Actinobacillus pleuropneumoniae serotype 3 (strain JL03): miaA (B0BTY5)
- Actinobacillus pleuropneumoniae serotype 5b (strain L20): miaA (A3N3P8)
- Actinobacillus pleuropneumoniae serotype 7 (strain AP76): miaA (B3H330)
- Actinobacillus succinogenes (strain ATCC 55618 / DSM 22257 / CCUG 43843 / 130Z): miaA (A6VN09)
- Aeromonas hydrophila subsp. hydrophila (strain ATCC 7966 / DSM 30187 / BCRC 13018 / CCUG 14551 / JCM 1027 / KCTC 2358 / NCIMB 9240 / NCTC 8049): miaA (A0KGS0)
- Aeromonas salmonicida (strain A449): miaA (A4SR26)
- Afipia carboxidovorans (strain ATCC 49405 / DSM 1227 / KCTC 32145 / OM5) (Oligotropha carboxidovorans): miaA (B6JB74)
- Agrobacterium fabrum (strain C58 / ATCC 33970) (Agrobacterium tumefaciens (strain C58)): miaA (P0A3Q5)
- Agrobacterium tumefaciens: miaA (P0A3Q6)
- Akkermansia muciniphila (strain ATCC BAA-835 / DSM 22959 / JCM 33894 / BCRC 81048 / CCUG 64013 / CIP 107961 / Muc): miaA (B2UPK2)
- Albidiferax ferrireducens (strain ATCC BAA-621 / DSM 15236 / T118) (Rhodoferax ferrireducens): miaA (Q21Y86)
- Alcanivorax borkumensis (strain ATCC 700651 / DSM 11573 / NCIMB 13689 / SK2): miaA (Q0VME6)
- Aliarcobacter butzleri (strain RM4018) (Arcobacter butzleri): miaA (A8ER62)
- Aliivibrio fischeri (strain ATCC 700601 / ES114) (Vibrio fischeri): miaA (Q5E2C7)
- Aliivibrio fischeri (strain MJ11) (Vibrio fischeri): miaA (B5FBR5)
- Aliivibrio salmonicida (strain LFI1238) (Vibrio salmonicida (strain LFI1238)): miaA (B6EMQ8)
- Alkalilimnicola ehrlichii (strain ATCC BAA-1101 / DSM 17681 / MLHE-1): miaA (Q0AB61)
- Alkaliphilus metalliredigens (strain QYMF): miaA (A6TR77)
- Alkaliphilus oremlandii (strain OhILAs) (Clostridium oremlandii (strain OhILAs)): miaA (A8MFD2)
- Amoebophilus asiaticus (strain 5a2): miaA (B3ES47)
- Anaeromyxobacter dehalogenans (strain 2CP-C): miaA (Q2II09)
- Anaeromyxobacter dehalogenans (strain ATCC BAA-258 / DSM 21875 / 2CP-1): miaA (B8JBF4)
- Anaeromyxobacter sp. (strain Fw109-5): miaA (A7HCR8)
- Anaeromyxobacter sp. (strain K): miaA (B4UEL1)
- Anaplasma marginale (strain Florida): miaA (B9KIU4)
- Anaplasma marginale (strain St. Maries): miaA (Q5PAI0)
- Anaplasma phagocytophilum (strain HZ): miaA (Q2GKR7)
- Anoxybacillus flavithermus (strain DSM 21510 / WK1): miaA (B7GIA2)
- Aquifex aeolicus (strain VF5): miaA (O67162)
- Arabidopsis thaliana (Mouse-ear cress): IPT2 (Q9ZUX7), IPT9 (Q9C5J6)
- Aromatoleum aromaticum (strain DSM 19018 / LMG 30748 / EbN1) (Azoarcus sp. (strain EbN1)): miaA (Q5NXR4)
- Arthrobacter sp. (strain FB24): miaA (A0JUY7)
- Aster yellows witches'-broom phytoplasma (strain AYWB): miaA (Q2NJ30)
- Azoarcus olearius: miaA (A1KA92)
- Azobacteroides pseudotrichonymphae genomovar. CFP2: miaA1 (B6YQT8), miaA2 (B6YRM5)
- Azorhizobium caulinodans (strain ATCC 43989 / DSM 5975 / JCM 20966 / LMG 6465 / NBRC 14845 / NCIMB 13405 / ORS 571): miaA (A8IAX3)
- Azotobacter vinelandii (strain DJ / ATCC BAA-1303): miaA (C1DLQ1)
- Bacillus anthracis: miaA (Q81JG8)
- Bacillus anthracis (strain A0248): miaA (C3P4Y4)
- Bacillus anthracis (strain CDC 684 / NRRL 3495): miaA (C3L886)
- Bacillus cereus (strain 03BB102): miaA (C1ENE7)
- Bacillus cereus (strain AH187): miaA (B7HKR9)
- Bacillus cereus (strain AH820): miaA (B7JIE1)
- Bacillus cereus (strain ATCC 10987 / NRS 248): miaA (Q733B9)
- Bacillus cereus (strain ATCC 14579 / DSM 31 / CCUG 7414 / JCM 2152 / NBRC 15305 / NCIMB 9373 / NCTC 2599 / NRRL B-3711): miaA (Q812Y4)
- Bacillus cereus (strain B4264): miaA (B7HCI3)
- Bacillus cereus (strain G9842): miaA (B7ISQ9)
- Bacillus cereus (strain Q1): miaA (B9IUM7)
- Bacillus cereus (strain ZK / E33L): miaA (Q636W2)
- Bacillus cytotoxicus (strain DSM 22905 / CIP 110041 / 391-98 / NVH 391-98): miaA (A7GR71)
- Bacillus licheniformis (strain ATCC 14580 / DSM 13 / JCM 2505 / CCUG 7422 / NBRC 12200 / NCIMB 9375 / NCTC 10341 / NRRL NRS-1264 / Gibson 46): miaA (Q65JA9)
- Bacillus mycoides (strain KBAB4) (Bacillus weihenstephanensis): miaA (A9VR03)
- Bacillus pumilus (strain SAFR-032): miaA (A8FDI9)
- Bacillus subtilis (strain 168): miaA (O31795)
- Bacillus thuringiensis (strain Al Hakam): miaA (A0RH88)
- Bacillus thuringiensis subsp. konkukian (strain 97-27): miaA (Q6HF97)
- Bacillus velezensis (strain DSM 23117 / BGSC 10A6 / LMG 26770 / FZB42) (Bacillus amyloliquefaciens subsp. plantarum): miaA (A7Z500)
- Bacteroides fragilis (strain ATCC 25285 / DSM 2151 / CCUG 4856 / JCM 11019 / LMG 10263 / NCTC 9343 / Onslow / VPI 2553 / EN-2): miaA1 (Q5LH18), miaA2 (Q5LGQ7)
- Bacteroides fragilis (strain YCH46): miaA1 (Q64XX2), miaA2 (Q64XK5)
- Bacteroides thetaiotaomicron (strain ATCC 29148 / DSM 2079 / JCM 5827 / CCUG 10774 / NCTC 10582 / VPI-5482 / E50): miaA1 (Q8A018), miaA2 (Q89ZQ3)
- Bartonella henselae (strain ATCC 49882 / DSM 28221 / CCUG 30454 / Houston 1) (Rochalimaea henselae): miaA (Q6G2T3)
- Bartonella quintana (strain Toulouse) (Rochalimaea quintana): miaA (Q6FZ96)
- Bartonella tribocorum (strain DSM 28219 / CCUG 45778 / CIP 105476 / IBS 506): miaA (A9IW77)
- Baumannia cicadellinicola subsp. Homalodisca coagulata: miaA (Q1LSQ3)
- Bdellovibrio bacteriovorus (strain ATCC 15356 / DSM 50701 / NCIMB 9529 / HD100): miaA (Q6MMQ9)
- Beijerinckia indica subsp. indica (strain ATCC 9039 / DSM 1715 / NCIMB 8712): miaA (B2IKE2)
- Bifidobacterium adolescentis (strain ATCC 15703 / DSM 20083 / NCTC 11814 / E194a): miaA (A1A279)
- Bifidobacterium animalis subsp. lactis (strain AD011): miaA (B8DT91)
- Bifidobacterium longum (strain DJO10A): miaA (B3DR79)
- Bifidobacterium longum (strain NCC 2705): miaA (Q8CY49)
- Bifidobacterium longum subsp. infantis (strain ATCC 15697 / DSM 20088 / JCM 1222 / NCTC 11817 / S12): miaA (B7GQG1)
- Blochmanniella floridana: miaA (Q7U347)
- Blochmanniella pennsylvanica (strain BPEN): miaA (Q493W0)
- Bordetella avium (strain 197N): miaA (Q2KX23)
- Bordetella bronchiseptica (strain ATCC BAA-588 / NCTC 13252 / RB50) (Alcaligenes bronchisepticus): miaA (Q7U383)
- Bordetella parapertussis (strain 12822 / ATCC BAA-587 / NCTC 13253): miaA (Q7U372)
- Bordetella pertussis (strain Tohama I / ATCC BAA-589 / NCTC 13251): miaA (Q7U366)
- Bordetella petrii (strain ATCC BAA-461 / DSM 12804 / CCUG 43448 / CIP 107267 / Se-1111R): miaA (A9I7X7)
- Borrelia duttonii (strain Ly): miaA (B5RN19)
- Borrelia garinii subsp. bavariensis (strain ATCC BAA-2496 / DSM 23469 / PBi) (Borreliella bavariensis): miaA (Q65ZV3)
- Borrelia hermsii (strain HS1 / DAH): miaA (B2S1G5)
- Borrelia recurrentis (strain A1): miaA (B5RQF8)
- Borrelia turicatae (strain 91E135): miaA (A1R0P6)
- Borreliella afzelii (strain PKo) (Borrelia afzelii): miaA (Q0SM30)
- Borreliella burgdorferi (strain ATCC 35210 / DSM 4680 / CIP 102532 / B31) (Borrelia burgdorferi): miaA (O51761)
- Borreliella burgdorferi (strain ZS7) (Borrelia burgdorferi): miaA (B7J0R6)
- Bradyrhizobium diazoefficiens (strain JCM 10833 / BCRC 13528 / IAM 13628 / NBRC 14792 / USDA 110): miaA (Q89G43)
- Bradyrhizobium sp. (strain BTAi1 / ATCC BAA-1182): miaA (A5EPC1)
- Bradyrhizobium sp. (strain ORS 278): miaA (A4YZB3)
- Brucella abortus (strain 2308): miaA (Q2YS31)
- Brucella abortus (strain S19): miaA (B2S6L5)
- Brucella abortus biovar 1 (strain 9-941): miaA (Q57CB7)
- Brucella anthropi (strain ATCC 49188 / DSM 6882 / CCUG 24695 / JCM 21032 / LMG 3331 / NBRC 15819 / NCTC 12168 / Alc 37) (Ochrobactrum anthropi): miaA (A6WZW3)
- Brucella canis (strain ATCC 23365 / NCTC 10854 / RM-666): miaA (A9M648)
- Brucella melitensis biotype 1 (strain ATCC 23456 / CCUG 17765 / NCTC 10094 / 16M): miaA (Q8YI29)
- Brucella melitensis biotype 2 (strain ATCC 23457): miaA (C0RE30)
- Brucella ovis (strain ATCC 25840 / 63/290 / NCTC 10512): miaA (A5VRD9)
- Brucella suis (strain ATCC 23445 / NCTC 10510): miaA (B0CHH8)
- Brucella suis biovar 1 (strain 1330): miaA (Q8CY40)
- Buchnera aphidicola subsp. Acyrthosiphon pisum (strain 5A): miaA (B8D8D3)
- Buchnera aphidicola subsp. Acyrthosiphon pisum (strain APS) (Acyrthosiphon pisum symbiotic bacterium): miaA (P57632)
- Buchnera aphidicola subsp. Acyrthosiphon pisum (strain Tuc7): miaA (B8D890)
- Buchnera aphidicola subsp. Baizongia pistaciae (strain Bp): miaA (P59507)
- Buchnera aphidicola subsp. Cinara cedri (strain Cc): miaA (Q056X7)
- Burkholderia ambifaria (strain ATCC BAA-244 / DSM 16087 / CCUG 44356 / LMG 19182 / AMMD) (Burkholderia cepacia (strain AMMD)): miaA (Q0BI05)
- Burkholderia ambifaria (strain MC40-6): miaA (B1YTV7)
- Burkholderia cenocepacia (strain ATCC BAA-245 / DSM 16553 / LMG 16656 / NCTC 13227 / J2315 / CF5610) (Burkholderia cepacia (strain J2315)): miaA (B4EDH3)
- Burkholderia cenocepacia (strain HI2424): miaA (A0K4U0)
- Burkholderia lata (strain ATCC 17760 / DSM 23089 / LMG 22485 / NCIMB 9086 / R18194 / 383): miaA (Q39JB5)
- Burkholderia mallei (strain ATCC 23344): miaA (Q62HE6)
- Burkholderia mallei (strain NCTC 10229): miaA (A2S552)
- Burkholderia mallei (strain NCTC 10247): miaA (A3MN86)
- Burkholderia mallei (strain SAVP1): miaA (A1V0V9)
- Burkholderia multivorans (strain ATCC 17616 / 249): miaA (A9AGA7)
- Burkholderia orbicola (strain AU 1054): miaA (Q1BYW1)
- Burkholderia orbicola (strain MC0-3): miaA (B1JW31)
- Burkholderia pseudomallei (strain 1106a): miaA (A3NYW4)
- Burkholderia pseudomallei (strain 1710b): miaA (Q3JP23)
- Burkholderia pseudomallei (strain 668): miaA (A3ND55)
- Burkholderia pseudomallei (strain K96243): miaA (Q63R58)
- Burkholderia thailandensis (strain ATCC 700388 / DSM 13276 / CCUG 48851 / CIP 106301 / E264): miaA (Q2SYY3)
- Burkholderia vietnamiensis (strain G4 / LMG 22486) (Burkholderia cepacia (strain R1808)): miaA (A4JBT2)
- Caldanaerobacter subterraneus subsp. tengcongensis (strain DSM 15242 / JCM 11007 / NBRC 100824 / MB4) (Thermoanaerobacter tengcongensis): miaA (Q8R5S5)
- Caldicellulosiruptor bescii (strain ATCC BAA-1888 / DSM 6725 / KCTC 15123 / Z-1320) (Anaerocellum thermophilum): miaA (B9MJT8)
- Caldicellulosiruptor saccharolyticus (strain ATCC 43494 / DSM 8903 / Tp8T 6331): miaA (A4XL45)
- Campylobacter concisus (strain 13826): miaA (A7ZB92)
- Campylobacter curvus (strain 525.92): miaA (A7GW99)
- Campylobacter fetus subsp. fetus (strain 82-40): miaA (A0RMI8)
- Campylobacter hominis (strain ATCC BAA-381 / DSM 21671 / CCUG 45161 / LMG 19568 / NCTC 13146 / CH001A): miaA (A7I444)
- Campylobacter jejuni (strain RM1221): miaA (Q5HX00)
- Campylobacter jejuni subsp. doylei (strain ATCC BAA-1458 / RM4099 / 269.97): miaA (A7H1P3)
- Campylobacter jejuni subsp. jejuni serotype O:2 (strain ATCC 700819 / NCTC 11168): miaA (Q9PIW2)
- Campylobacter jejuni subsp. jejuni serotype O:23/36 (strain 81-176): miaA (A1VXP9)
- Campylobacter jejuni subsp. jejuni serotype O:6 (strain 81116 / NCTC 11828): miaA (A8FJX4)
- Campylobacter lari (strain RM2100 / D67 / ATCC BAA-1060): miaA (B9KDV7)
- Carboxydothermus hydrogenoformans (strain ATCC BAA-161 / DSM 6008 / Z-2901): miaA (Q3ACA8)
- Caulobacter sp. (strain K31): miaA (B0T4U9)
- Caulobacter vibrioides (strain ATCC 19089 / CIP 103742 / CB 15) (Caulobacter crescentus): miaA (Q9A6J5)
- Caulobacter vibrioides (strain NA1000 / CB15N) (Caulobacter crescentus): miaA (B8GXU1)
- Cellvibrio japonicus (strain Ueda107) (Pseudomonas fluorescens subsp. cellulosa): miaA (B3PDC2)
- Cereibacter sphaeroides (strain ATCC 17023 / DSM 158 / JCM 6121 / CCUG 31486 / LMG 2827 / NBRC 12203 / NCIMB 8253 / ATH 2.4.1.) (Rhodobacter sphaeroides): miaA (Q3J2X6)
- Cereibacter sphaeroides (strain ATCC 17025 / ATH 2.4.3) (Rhodobacter sphaeroides): miaA (A4WUI0)
- Cereibacter sphaeroides (strain ATCC 17029 / ATH 2.4.9) (Rhodobacter sphaeroides): miaA (A3PJF5)
- Cereibacter sphaeroides (strain KD131 / KCTC 12085) (Rhodobacter sphaeroides): miaA (B9KRT8)
- Chelativorans sp. (strain BNC1): miaA (Q11HI8)
- Chlamydia abortus (strain DSM 27085 / S26/3) (Chlamydophila abortus): miaA (Q5L530)
- Chlamydia caviae (strain ATCC VR-813 / DSM 19441 / 03DC25 / GPIC) (Chlamydophila caviae): miaA (Q820E1)
- Chlamydia felis (strain Fe/C-56) (Chlamydophila felis): miaA (Q255V8)
- Chlamydia muridarum (strain MoPn / Nigg): miaA (Q9PLF7)
- Chlamydia pneumoniae (Chlamydophila pneumoniae): miaA (Q9Z6Z6)
- Chlamydia trachomatis serovar A (strain ATCC VR-571B / DSM 19440 / HAR-13): miaA (Q3KKS6)
- Chlamydia trachomatis serovar D (strain ATCC VR-885 / DSM 19411 / UW-3/Cx): miaA (O84771)
- Chlamydia trachomatis serovar L2 (strain ATCC VR-902B / DSM 19102 / 434/Bu): miaA (B0B8Z2)
- Chlamydia trachomatis serovar L2b (strain UCH-1/proctitis): miaA (B0BAM1)
- Chlorobaculum parvum (strain DSM 263 / NCIMB 8327) (Chlorobium vibrioforme subsp. thiosulfatophilum): miaA (B3QNZ0)
- Chlorobaculum tepidum (strain ATCC 49652 / DSM 12025 / NBRC 103806 / TLS) (Chlorobium tepidum): miaA (Q8KDS2)
- Chlorobium chlorochromatii (strain CaD3): miaA (Q3AQS3)
- Chlorobium limicola (strain DSM 245 / NBRC 103803 / 6330): miaA (B3EIU4)
- Chlorobium luteolum (strain DSM 273 / BCRC 81028 / 2530) (Pelodictyon luteolum): miaA (Q3B3N9)
- Chlorobium phaeobacteroides (strain BS1): miaA (B3EQM3)
- Chlorobium phaeobacteroides (strain DSM 266 / SMG 266 / 2430): miaA (A1BFE5)
- Chlorobium phaeovibrioides (strain DSM 265 / 1930) (Prosthecochloris vibrioformis (strain DSM 265)): miaA (A4SE82)
- Chloroflexus aggregans (strain MD-66 / DSM 9485): miaA (B8G9R5)
- Chloroflexus aurantiacus (strain ATCC 29364 / DSM 637 / Y-400-fl): miaA (B9LI82)
- Chloroflexus aurantiacus (strain ATCC 29366 / DSM 635 / J-10-fl): miaA (A9WDJ6)
- Chloroherpeton thalassium (strain ATCC 35110 / GB-78): miaA (B3QUD7)
- Christiangramia forsetii (strain DSM 17595 / CGMCC 1.15422 / KT0803) (Gramella forsetii): miaA (A0LZ43)
- Chromobacterium violaceum (strain ATCC 12472 / DSM 30191 / JCM 1249 / CCUG 213 / NBRC 12614 / NCIMB 9131 / NCTC 9757 / MK): miaA (Q7MBE2)
- Chromohalobacter israelensis (strain ATCC BAA-138 / DSM 3043 / CIP 106854 / NCIMB 13768 / 1H11) (Chromohalobacter salexigens): miaA (Q1QY27)
- Citrifermentans bemidjiense (strain ATCC BAA-1014 / DSM 16622 / JCM 12645 / Bem) (Geobacter bemidjiensis): miaA1 (B5EGD5), miaA2 (B5E9C1)
- Citrobacter koseri (strain ATCC BAA-895 / CDC 4225-83 / SGSC4696): miaA (A8AMN0)
- Clavibacter michiganensis subsp. michiganensis (strain NCPPB 382): miaA (A5CSL4)
- Clavibacter sepedonicus (Clavibacter michiganensis subsp. sepedonicus): miaA (B0RGZ2)
- Clostridioides difficile (strain 630) (Peptoclostridium difficile): miaA (Q187T5)
- Clostridium acetobutylicum (strain ATCC 824 / DSM 792 / JCM 1419 / IAM 19013 / LMG 5710 / NBRC 13948 / NRRL B-527 / VKM B-1787 / 2291 / W): miaA (Q97I21)
- Clostridium beijerinckii (strain ATCC 51743 / NCIMB 8052) (Clostridium acetobutylicum): miaA (A6LWJ0)
- Clostridium botulinum (strain 657 / Type Ba4): miaA (C3KX33)
- Clostridium botulinum (strain ATCC 19397 / Type A): miaA (A7FUK8)
- Clostridium botulinum (strain Alaska E43 / Type E3): miaA (B2V267)
- Clostridium botulinum (strain Eklund 17B / Type B): miaA (B2TIB7)
- Clostridium botulinum (strain Hall / ATCC 3502 / NCTC 13319 / Type A): miaA (A5I2S0)
- Clostridium botulinum (strain Kyoto / Type A2): miaA (C1FNT7)
- Clostridium botulinum (strain Langeland / NCTC 10281 / Type F): miaA (A7GE43)
- Clostridium botulinum (strain Loch Maree / Type A3): miaA (B1KSA1)
- Clostridium botulinum (strain Okra / Type B1): miaA (B1IM66)
- Clostridium kluyveri (strain ATCC 8527 / DSM 555 / NBRC 12016 / NCIMB 10680 / K1): miaA (A5N8I7)
- Clostridium kluyveri (strain NBRC 12016): miaA (B9E1Z2)
- Clostridium novyi (strain NT): miaA (A0Q0M8)
- Clostridium perfringens (strain 13 / Type A): miaA (Q8XL85)
- Clostridium perfringens (strain ATCC 13124 / DSM 756 / JCM 1290 / NCIMB 6125 / NCTC 8237 / Type A): miaA (Q0TRD4)
- Clostridium perfringens (strain SM101 / Type A): miaA (Q0STR2)
- Clostridium tetani (strain Massachusetts / E88): miaA (Q895H4)
- Colwellia psychrerythraea (strain 34H / ATCC BAA-681) (Vibrio psychroerythus): miaA (Q48A23)
- Coprothermobacter proteolyticus (strain ATCC 35245 / DSM 5265 / OCM 4 / BT): miaA (B5Y8R8)
- Corynebacterium diphtheriae (strain ATCC 700971 / NCTC 13129 / Biotype gravis): miaA (Q6NGR5)
- Corynebacterium efficiens (strain DSM 44549 / YS-314 / AJ 12310 / JCM 11189 / NBRC 100395): miaA (Q8FPE0)
- Corynebacterium glutamicum (strain ATCC 13032 / DSM 20300 / JCM 1318 / BCRC 11384 / CCUG 27702 / LMG 3730 / NBRC 12168 / NCIMB 10025 / NRRL B-2784 / 534): miaA (Q8NP72)
- Corynebacterium glutamicum (strain R): miaA (A4QEV2)
- Corynebacterium jeikeium (strain K411): miaA (Q4JV82)
- Corynebacterium urealyticum (strain ATCC 43042 / DSM 7109): miaA (B1VDE1)
- Coxiella burnetii (strain CbuG_Q212) (Coxiella burnetii (strain Q212)): miaA (B6J017)
- Coxiella burnetii (strain CbuK_Q154) (Coxiella burnetii (strain Q154)): miaA (B6J7C0)
- Coxiella burnetii (strain Dugway 5J108-111): miaA (A9KE31)
- Coxiella burnetii (strain RSA 331 / Henzerling II): miaA (A9NCK4)
- Coxiella burnetii (strain RSA 493 / Nine Mile phase I): miaA (Q820W3)
- Crocosphaera subtropica (strain ATCC 51142 / BH68) (Cyanothece sp. (strain ATCC 51142)): miaA (B1X0D2)
- Cronobacter sakazakii (strain ATCC BAA-894) (Enterobacter sakazakii): miaA (A7MM88)
- Cupriavidus metallidurans (strain ATCC 43123 / DSM 2839 / NBRC 102507 / CH34) (Ralstonia metallidurans): miaA (Q1LJ94)
- Cupriavidus necator (strain ATCC 17699 / DSM 428 / KCTC 22496 / NCIMB 10442 / H16 / Stanier 337) (Ralstonia eutropha): miaA (Q0K776)
- Cupriavidus pinatubonensis (strain JMP 134 / LMG 1197) (Cupriavidus necator (strain JMP 134)): miaA (Q46XK2)
- Cupriavidus taiwanensis (strain DSM 17343 / BCRC 17206 / CCUG 44338 / CIP 107171 / LMG 19424 / R1) (Ralstonia taiwanensis (strain LMG 19424)): miaA (B3R6B8)
- Cutibacterium acnes (strain DSM 16379 / KPA171202) (Propionibacterium acnes): miaA (Q6A8Z5)
- Cyanothece sp. (strain PCC 7425 / ATCC 29141): miaA (B8HLW6)
- Cytophaga hutchinsonii (strain ATCC 33406 / DSM 1761 / CIP 103989 / NBRC 15051 / NCIMB 9469 / D465): miaA (Q11RE0)
- Dechloromonas aromatica (strain RCB): miaA (Q47B80)
- Dehalococcoides mccartyi (strain ATCC BAA-2100 / JCM 16839 / KCTC 5957 / BAV1): miaA (A5FRB5)
- Dehalococcoides mccartyi (strain ATCC BAA-2266 / KCTC 15142 / 195) (Dehalococcoides ethenogenes (strain 195)): miaA (Q3Z8H3)
- Dehalococcoides mccartyi (strain CBDB1): miaA (Q3ZXC6)
- Deinococcus geothermalis (strain DSM 11300 / CIP 105573 / AG-3a): miaA (Q1J022)
- Deinococcus radiodurans (strain ATCC 13939 / DSM 20539 / JCM 16871 / CCUG 27074 / LMG 4051 / NBRC 15346 / NCIMB 9279 / VKM B-1422 / R1): miaA (Q9RTR6)
- Delftia acidovorans (strain DSM 14801 / SPH-1): miaA (A9BN87)
- Desulfatibacillum aliphaticivorans: miaA (B8FNN5)
- Desulfitobacterium hafniense (strain DSM 10664 / DCB-2): miaA (B8FWE4)
- Desulfitobacterium hafniense (strain Y51): miaA (Q24X66)
- Desulforamulus reducens (strain ATCC BAA-1160 / DSM 100696 / MI-1) (Desulfotomaculum reducens): miaA (A4J5Q1)
- Desulforudis audaxviator (strain MP104C): miaA (B1I295)
- Desulfosudis oleivorans (strain DSM 6200 / JCM 39069 / Hxd3) (Desulfococcus oleovorans): miaA (A9A0U3)
- Desulfotalea psychrophila (strain LSv54 / DSM 12343): miaA (Q6ALW6)
- Desulfovibrio desulfuricans (strain ATCC 27774 / DSM 6949 / MB): miaA (B8J3C2)
- Dichelobacter nodosus (strain VCS1703A): miaA (A5EXM7)
- Dictyoglomus thermophilum (strain ATCC 35947 / DSM 3960 / H-6-12): miaA (B5YE43)
- Dictyoglomus turgidum (strain DSM 6724 / Z-1310): miaA (B8E281)
- Dinoroseobacter shibae (strain DSM 16493 / NCIMB 14021 / DFL 12): miaA (A8LK35)
- Ectopseudomonas mendocina (strain ymp) (Pseudomonas mendocina): miaA (A4XPY6)
- Ehrlichia canis (strain Jake): miaA (Q3YS11)
- Ehrlichia chaffeensis (strain ATCC CRL-10679 / Arkansas): miaA (Q2GGN4)
- Ehrlichia ruminantium (strain Gardel): miaA (Q5FGV7)
- Ehrlichia ruminantium (strain Welgevonden): miaA (Q5HB92)
- Ehrlichia sennetsu (strain ATCC VR-367 / Miyayama) (Neorickettsia sennetsu): miaA (Q2GDJ5)
- Elusimicrobium minutum (strain Pei191): miaA (B2KDR9)
- Endomicrobium trichonymphae: miaA (B1H0C6)
- Enterobacter sp. (strain 638): miaA (A4W5R2)
- Enterococcus faecalis (strain ATCC 700802 / V583): miaA (Q820U0)
- Erwinia tasmaniensis (strain DSM 17950 / CFBP 7177 / CIP 109463 / NCPPB 4357 / Et1/99): miaA (B2VCX4)
- Erythrobacter litoralis (strain HTCC2594): miaA (Q2NAU5)
- Escherichia coli (strain 55989 / EAEC): miaA (B7LC30)
- Escherichia coli (strain ATCC 8739 / DSM 1576 / NBRC 3972 / NCIMB 8545 / WDCM 00012 / Crooks): miaA (B1IT35)
- Escherichia coli (strain K12 / DH10B): miaA (B1XDS2)
- Escherichia coli (strain K12 / MC4100 / BW2952): miaA (C4ZR48)
- Escherichia coli (strain K12): miaA (P16384)
- Escherichia coli (strain SE11): miaA (B6I275)
- Escherichia coli (strain SMS-3-5 / SECEC): miaA (B1LQJ1)
- Escherichia coli (strain UTI89 / UPEC): miaA (Q1R389)
- Escherichia coli O127:H6 (strain E2348/69 / EPEC): miaA (B7UQI0)
- Escherichia coli O139:H28 (strain E24377A / ETEC): miaA (A7ZV40)
- Escherichia coli O157:H7: miaA (Q8XDN3)
- Escherichia coli O157:H7 (strain EC4115 / EHEC): miaA (B5Z2H7)
- Escherichia coli O17:K52:H18 (strain UMN026 / ExPEC): miaA (B7NGA5)
- Escherichia coli O1:K1 / APEC: miaA (A1AJ77)
- Escherichia coli O45:K1 (strain S88 / ExPEC): miaA (B7MKX5)
- Escherichia coli O6:H1 (strain CFT073 / ATCC 700928 / UPEC): miaA (Q8CXV3)
- Escherichia coli O6:K15:H31 (strain 536 / UPEC): miaA (Q0T9M2)
- Escherichia coli O7:K1 (strain IAI39 / ExPEC): miaA (B7NTM7)
- Escherichia coli O8 (strain IAI1): miaA (B7M8T1)
- Escherichia coli O81 (strain ED1a): miaA (B7MSY4)
- Escherichia coli O9:H4 (strain HS): miaA (A8A7R5)
- Escherichia fergusonii (strain ATCC 35469 / DSM 13698 / CCUG 18766 / IAM 14443 / JCM 21226 / LMG 7866 / NBRC 102419 / NCTC 12128 / CDC 0568-73): miaA (B7LLV3)
- Exiguobacterium artemiae (strain DSM 17290 / CCUG 55495 / CIP 109462 / JCM 13490 / 255-15) (Exiguobacterium sibiricum): miaA (B1YMH0)
- Exiguobacterium sp. (strain ATCC BAA-1283 / AT1b): miaA (C4L1B9)
- Fervidobacterium nodosum (strain ATCC 35602 / DSM 5306 / Rt17-B1): miaA (A7HJQ9)
- Finegoldia magna (strain ATCC 29328 / DSM 20472 / WAL 2508) (Peptostreptococcus magnus): miaA (B0S1C3)
- Flavobacterium johnsoniae (strain ATCC 17061 / DSM 2064 / JCM 8514 / BCRC 14874 / CCUG 350202 / NBRC 14942 / NCIMB 11054 / UW101) (Cytophaga johnsonae): miaA (A5FE96)
- Flavobacterium psychrophilum (strain ATCC 49511 / DSM 21280 / CIP 103535 / JIP02/86): miaA (A6H0V8)
- Francisella philomiragia subsp. philomiragia (strain ATCC 25017 / CCUG 19701 / FSC 153 / O#319-036): miaA (B0TZB0)
- Francisella tularensis subsp. holarctica (strain FTNF002-00 / FTA): miaA (A7NBS1)
- Francisella tularensis subsp. holarctica (strain LVS): miaA (Q2A3T6)
- Francisella tularensis subsp. holarctica (strain OSU18): miaA (Q0BM87)
- Francisella tularensis subsp. mediasiatica (strain FSC147): miaA (B2SG23)
- Francisella tularensis subsp. novicida (strain ATCC 15482 / CCUG 33449 / U112): miaA (A0Q6S4)
- Francisella tularensis subsp. tularensis (strain FSC 198): miaA (Q14IJ4)
- Francisella tularensis subsp. tularensis (strain SCHU S4 / Schu 4): miaA (Q5NH42)
- Francisella tularensis subsp. tularensis (strain WY96-3418): miaA (A4IYB1)
- Frankia alni (strain DSM 45986 / CECT 9034 / ACN14a): miaA (Q0RDX5)
- Frankia casuarinae (strain DSM 45818 / CECT 9043 / HFP020203 / CcI3): miaA (Q2J773)
- Fusobacterium nucleatum subsp. nucleatum (strain ATCC 25586 / DSM 15643 / BCRC 10681 / CIP 101130 / JCM 8532 / KCTC 2640 / LMG 13131 / VPI 4355): miaA (Q8R5Z6)
- Geobacillus kaustophilus (strain HTA426): miaA (Q5L0D9)
- Geobacillus thermodenitrificans (strain NG80-2): miaA (A4IMI5)
- Geobacter metallireducens (strain ATCC 53774 / DSM 7210 / GS-15): miaA (Q39TZ3)
- Geobacter sulfurreducens (strain ATCC 51573 / DSM 12127 / PCA): miaA (Q74BP1)
- Geotalea daltonii (strain DSM 22248 / JCM 15807 / FRC-32) (Geobacter daltonii): miaA1 (B9M876), miaA2 (B9M3M9)
- Geotalea uraniireducens (strain Rf4) (Geobacter uraniireducens): miaA1 (A5GE43), miaA2 (A5GEV6)
- Gillisella ampelina (strain ATCC BAA-846 / DSM 112012 / S4) (Agrobacterium vitis): miaA (B9JXP7)
- Glaesserella parasuis serovar 5 (strain SH0165) (Haemophilus parasuis): miaA (B8F662)
- Gloeobacter violaceus (strain ATCC 29082 / PCC 7421): miaA (Q7MBC1)
- Gloeothece citriformis (strain PCC 7424) (Cyanothece sp. (strain PCC 7424)): miaA (B7KDM5)
- Gluconacetobacter diazotrophicus (strain ATCC 49037 / DSM 5601 / CCUG 37298 / CIP 103539 / LMG 7603 / PAl5): miaA (A9GZI5)
- Gluconobacter oxydans (strain 621H) (Gluconobacter suboxydans): miaA (Q5FRZ1)
- Granulibacter bethesdensis (strain ATCC BAA-1260 / CGDNIH1): miaA (Q0BS22)
- Haemophilus ducreyi (strain 35000HP / ATCC 700724): miaA (Q7U338)
- Haemophilus influenzae (strain 86-028NP): miaA (Q4QPH6)
- Haemophilus influenzae (strain ATCC 51907 / DSM 11121 / KW20 / Rd): miaA (P44495)
- Haemophilus influenzae (strain PittEE): miaA (A5UB70)
- Hahella chejuensis (strain KCTC 2396): miaA1 (Q2SJX0), miaA2 (Q2SBC1)
- Halalkalibacterium halodurans (strain ATCC BAA-125 / DSM 18197 / FERM 7344 / JCM 9153 / C-125) (Bacillus halodurans): miaA (Q9KAC3)
- Halorhodospira halophila (strain DSM 244 / SL1) (Ectothiorhodospira halophila (strain DSM 244 / SL1)): miaA (A1WUT7)
- Halothermothrix orenii (strain H 168 / OCM 544 / DSM 9562): miaA (B8CX96)
- Helicobacter acinonychis (strain Sheeba): miaA (Q17ZN6)
- Helicobacter hepaticus (strain ATCC 51449 / 3B1): miaA (Q7U323)
- Helicobacter pylori (strain ATCC 700392 / 26695) (Campylobacter pylori): miaA (O25961)
- Helicobacter pylori (strain DSM 105292 / G27): miaA (B5Z937)
- Helicobacter pylori (strain HPAG1): miaA (Q1CRL4)
- Helicobacter pylori (strain J99 / ATCC 700824) (Campylobacter pylori J99): miaA (Q9ZJJ7)
- Helicobacter pylori (strain P12): miaA (B6JNQ7)
- Helicobacter pylori (strain Shi470): miaA (B2UVF6)
- Heliobacterium modesticaldum (strain ATCC 51547 / Ice1): miaA (B0TB07)
- Herminiimonas arsenicoxydans: miaA (A4G288)
- Herpetosiphon aurantiacus (strain ATCC 23779 / DSM 785 / 114-95): miaA (A9AY15)
- Histophilus somni (strain 129Pt) (Haemophilus somnus): miaA (Q0I462)
- Histophilus somni (strain 2336) (Haemophilus somnus): miaA (B0UUU6)
- Homo sapiens (Human): TRIT1 (Q9H3H1)
- Hydrogenobaculum sp. (strain Y04AAS1): miaA (B4U6P0)
- Hydrogenovibrio crunogenus (strain DSM 25203 / XCL-2) (Thiomicrospira crunogena): miaA (Q31GP3)
- Hyphomonas neptunium (strain ATCC 15444): miaA (Q0C511)
- Idiomarina loihiensis (strain ATCC BAA-735 / DSM 15497 / L2-TR): miaA (Q5QWA0)
- Jannaschia sp. (strain CCS1): miaA (Q28PI4)
- Janthinobacterium sp. (strain Marseille) (Minibacterium massiliensis): miaA (A6SV54)
- Kineococcus radiotolerans (strain ATCC BAA-149 / DSM 14245 / SRS30216): miaA (A6W849)
- Klebsiella pneumoniae subsp. pneumoniae (strain ATCC 700721 / MGH 78578): miaA (A6TH86)
- Klebsiella variicola (strain 342) (Klebsiella pneumoniae): miaA (B5Y333)
- Kocuria rhizophila (strain ATCC 9341 / DSM 348 / NBRC 103217 / DC2201): miaA (B2GKG9)
- Koribacter versatilis (strain Ellin345): miaA (Q1IHU1)
- Kosmotoga olearia (strain ATCC BAA-1733 / DSM 21960 / TBF 19.5.1): miaA (C5CD61)
- Lachnoclostridium phytofermentans (strain ATCC 700394 / DSM 18823 / ISDg) (Clostridium phytofermentans): miaA (A9KL08)
- Lacticaseibacillus casei (strain BL23) (Lactobacillus casei): miaA (B3WF00)
- Lacticaseibacillus paracasei (strain ATCC 334 / BCRC 17002 / CCUG 31169 / CIP 107868 / KCTC 3260 / NRRL B-441) (Lactobacillus paracasei): miaA (Q038E3)
- Lactiplantibacillus plantarum (strain ATCC BAA-793 / NCIMB 8826 / WCFS1) (Lactobacillus plantarum): miaA (Q88WP5)
- Lactobacillus acidophilus (strain ATCC 700396 / NCK56 / N2 / NCFM): miaA (Q5FJ02)
- Lactobacillus delbrueckii subsp. bulgaricus (strain ATCC 11842 / DSM 20081 / BCRC 10696 / JCM 1002 / NBRC 13953 / NCIMB 11778 / NCTC 12712 / WDCM 00102 / Lb 14): miaA (Q1G9D6)
- Lactobacillus delbrueckii subsp. bulgaricus (strain ATCC BAA-365 / Lb-18): miaA (Q049I6)
- Lactobacillus gasseri (strain ATCC 33323 / DSM 20243 / BCRC 14619 / CIP 102991 / JCM 1131 / KCTC 3163 / NCIMB 11718 / NCTC 13722 / AM63): miaA (Q041Y0)
- Lactobacillus helveticus (strain DPC 4571): miaA (A8YWA5)
- Lactobacillus johnsonii (strain CNCM I-12250 / La1 / NCC 533): miaA (Q74IF3)
- Lactococcus lactis subsp. cremoris (strain MG1363): miaA (A2RIU4)
- Lactococcus lactis subsp. cremoris (strain SK11): miaA (Q031A8)
- Lactococcus lactis subsp. lactis (strain IL1403) (Streptococcus lactis): miaA (Q9CHU2)
- Latilactobacillus sakei subsp. sakei (strain 23K) (Lactobacillus sakei subsp. sakei): miaA (Q38W03)
- Lawsonia intracellularis (strain PHE/MN1-00): miaA (Q1MRN9)
- Legionella pneumophila (strain Corby): miaA (A5IAM8)
- Legionella pneumophila (strain Lens): miaA (Q5WTA1)
- Legionella pneumophila (strain Paris): miaA (Q5X1J2)
- Legionella pneumophila subsp. pneumophila (strain Philadelphia 1 / ATCC 33152 / DSM 7513): miaA (Q5ZS23)
- Leifsonia xyli subsp. xyli (strain CTCB07): miaA (Q6AE04)
- Leptospira biflexa serovar Patoc (strain Patoc 1 / ATCC 23582 / Paris): miaA (B0SJ27)
- Leptospira biflexa serovar Patoc (strain Patoc 1 / Ames): miaA (B0SBH8)
- Leptospira borgpetersenii serovar Hardjo-bovis (strain JB197): miaA (Q04S66)
- Leptospira borgpetersenii serovar Hardjo-bovis (strain L550): miaA (Q04ZZ3)
- Leptospira interrogans serogroup Icterohaemorrhagiae serovar Lai (strain 56601): miaA (Q8CXT5)
- Leptospira interrogans serogroup Icterohaemorrhagiae serovar copenhageni (strain Fiocruz L1-130): miaA (Q72Q66)
